Ortholog: solute carrier family 6 (neurotransmitter transporter, L-proline) member 7
KEGG ortholog K05040
Symbol: SLC6A7, PROT

## Pathways
Synaptic vesicle cycle (map04721)

## Functional classification
KEGG Orthology (KO) > Brite Hierarchies > Protein families: signaling and cellular processes > Transporters
Transporters > Solute carrier family (SLC) > SLC6: Sodium- and chloride-dependent neurotransmitter transporter

## Genes in model organisms
Homo sapiens (human): SLC6A7
Mus musculus (house mouse): Slc6a7
Rattus norvegicus (rat): Slc6a7
Danio rerio (zebrafish): slc6a7

## Cross-references
GO: 0015193
TC: 2.A.22.2.1 2.A.22.2.11

## References
Shafqat S et al. Human brain-specific L-proline transporter: molecular cloning, functional expression, and chromosomal localization of the gene in human and mouse genomes. Mol Pharmacol 48:219-29 (1995) PMID:7651355
